ERCC3: innate immunity interactions
Curated in InnateDB. Organism: Homo sapiens.

CCND1 physically interacts with ERCC3 (physical interaction; CCND1 dna). chromatin immunoprecipitation assays, epithelial cell, cervical cancer cell line, PMID 15893730; cross-linking study, PMID 15893730
ERCC3 interacts with IRF1 (physical association). chromatin immunoprecipitation assays, epithelial cell, cervical cancer cell line, PMID 15893730; cross-linking study, PMID 15893730
ERCC3 interacts with TAF7 (physical association; TAF7 dna). chromatin immunoprecipitation assays, epithelial cell, cervical cancer cell line, PMID 15893730; cross-linking study, PMID 15893730
ERCC5 physically interacts with ERCC3 (physical interaction). anti tag coimmunoprecipitation, PMID 8652557
SQSTM1 physically interacts with ERCC3 (physical interaction). two hybrid, PMID 8652557; anti tag coimmunoprecipitation, epithelial cell, cervical cancer cell line, PMID 8652557
XIAP interacts with ERCC3 (physical association). two hybrid, PMID 25416956